Organism: Homo sapiens

Regulation collected from pathway and interaction resources:
1. TFF2 (Trefoil factor 2) acts on [this gene product] [CellTalkDB; PMID 26201258]
2. Signalling regulators without a cited paper, each inhibits [this gene product]: EPX [Wang]
3. Signalling regulators without a cited paper, each activates [this gene product]: TLR2 [Wang]
4. CTNNB1 (Catenin beta-1) induces transcription of [this gene product] [TFactS; PMID 12782598]
5. NFKB1 (Nuclear factor NF-kappa-B p105 subunit) induces transcription of [this gene product] [TRRUST, DoRothEA confidence D; PMID 15979574]
6. NR1I2 (Nuclear receptor subfamily 1 group I member 2) induces transcription of [this gene product] [HTRI, HTRIdb, DoRothEA confidence D; PMID 19129222]
7. RELA (Transcription factor p65) induces transcription of [this gene product] [TRRUST, DoRothEA confidence D; PMID 15979574]
8. SP1 (Transcription factor Sp1) induces transcription of [this gene product] [TRRUST, DoRothEA confidence D; PMID 15979574]
9. SP3 (Transcription factor Sp3) induces transcription of [this gene product] [TRRUST, DoRothEA confidence D; PMID 15979574]

Intercellular roles and location: ecm, intracellular, receptor, secreted, transmembrane

Target: MUC6
Identifier: Q6W4X9
Protein name: Mucin-6